Regulon: CopR regulon
Organism: Lactobacillus delbrueckii subsp. bulgaricus ATCC BAA-365
Source: RegPrecise 3
Regulator type: Transcription factor
Regulation mode: repressor
Size: 3 genes in 1 operons
Method: comparative genomics reconstruction; positions are relative to the first gene's start codon
Biological process: Copper homeostasis
Effector: Copper ion, (Cu2+)
Regulator family: CopY
Regulator locus tag: LBUL_0587
Regulog: CopR - Lactobacillaceae

Regulated operons:
- copR-copA2-copA. Sites: TTGTCGACAAATGTAAACCA at -72 (score 4.8); AAGGTTATAGATGTAAACGA at -31 (score 6). Genes: copR (LBUL_0587): Copper transport transcriptional regulator CopR, CopY family; copA2 (LBUL_0588): Copper-exporting ATPase (EC 3.6.3.4); copA (LBUL_0589): Copper-translocating P-type ATPase (EC 3.6.3.4).
